MNXR195322: dihydroorotate dehydrogenase (quinone)

Reaction: Reduced DHOD + (S)-dihydroorotate = Reduced DHOD-L-dihydroorotate complex
Not balanced or not checked.
Compounds:
- Reduced DHOD (MNXM1137610; sabiorkM:32536)
- (S)-dihydroorotate (MNXM252; chebi:30864), C5H5N2O4, charge -1, SMILES O=C1C[C@@H](C(=O)[O-])NC(=O)N1
- Reduced DHOD-L-dihydroorotate complex (MNXM1137611; sabiorkM:32537)
EC numbers: 1.3.5.2 (dihydroorotate dehydrogenase (quinone))

The same reaction in each source database:
- SABIO-RK 15966: L-Dihydroorotate + Reduced DHOD = Reduced DHOD-L-dihydroorotate complex
